Organism: Clostridium acetobutylicum ATCC 824
Source: RegPrecise 3
Regulator type: RNA regulatory element
Size: 5 genes in 3 operons
Method: comparative genomics reconstruction; positions are relative to the first gene's start codon

Regulated operons:
- pbuO. Element: TGAAAAGTAATAACA... at -418 (score 83.7). Genes: pbuO (CAC2772): xanthine/uracil permease family protein.
- guaB-guaA. Element: TAATCGTTAATATAG... at -229 (score 61.7). Genes: guaB (CAC2701): Inosine-5'-monophosphate dehydrogenase (EC 1.1.1.205); guaA (CAC2700): GMP synthase [glutamine-hydrolyzing] (EC 6.3.5.2).
- pbuX-xpt. Element: ATATAAAAAACTAAA... at -473 (score 70.9). Genes: pbuX (CAC0872): Uracil-xanthine permease; xpt (CAC0873): Xanthine phosphoribosyltransferase (EC 2.4.2.22).

Regulon: Purine regulon
Biological process: Purine metabolism
Effector: Adenine; Guanine
Regulator family: RF00167
Regulog: Purine - Clostridiaceae
